2,4,6-triphenyl-1-hexene
Homo sapiens, Comparative Toxicogenomics Database, MeSH C533342

Effects on cell and tissue processes:
- 2,4,6-triphenyl-1-hexene results in increased positive regulation of cell population proliferation, in Breast, MCF-7 Cells (PMID 11485868)
